Relations of Homo sapiens DDX56 in Comparative Toxicogenomics Database, through Pathway Commons

DDX56 is affected by 1-chloro-2,4-dinitrobenzene; 2,3,7,8-tetrachlorodibenzodioxine [PMID 19684285, 33387578]; Copper [PMID 31162603]; N(alpha)-methyl-L-tryptophan [PMID 31054353]; T-2 toxin [PMID 34581912]; acrolein [PMID 32699268, 32845096]; acrylamide [PMID 32763439]; aflatoxin B1 [PMID 22100608]; alpha-pinene [PMID 32699268]; aristolochic acid A [PMID 33212167]; benzo[a]pyrene [PMID 27901495]; chelator [PMID 31162603]; cobalt dichloride [PMID 19376846]; coumestrol [PMID 19167446]; cyclosporin A [PMID 25562108]; fulvestrant [PMID 31601247]; hydrogen peroxide [PMID 20044591]; ivermectin [PMID 32959892]; ozone [PMID 32699268, 32845096]; paracetamol [PMID 21420995]; ribonucleotide; sunitinib [PMID 31533062]; tert-butyl hydroperoxide [PMID 15336504]; urethane [PMID 28818685]; valproic acid [PMID 25979313, 29501571].
DDX56 is affected by volatile organic compound [PMID 32699268].